Protein: YARS1 (tyrosyl-tRNA synthetase 1)
Species: Homo sapiens
Database: PhosphoSitePlus regulatory sites
Protein type: Aminoacyl-tRNA synthetase; EC 6.1.1.1; Ligase; Translation; Translation regulation
UniProt: P54577

Modified sites with a known effect (1):
- K244 acetylation: RKEDVKKkLKKAFCE | domain tRNA-synt_1b | function: intracellular localization; enzymatic activity, inhibited; protein conformation | process: DNA repair, induced; transcription, induced | note: promotes nuclear translocation, prevents DNA damage by oxidative stress | PMID 28069943
